A KEGG module

Reaction steps
1) Dolichyl phosphate D-mannose + [Protein]-L-serine => (Man)1 (Ser/Thr)1. Dolichyl phosphate D-mannose + [Protein]-L-serine <=> Dolichyl phosphate + G13027 (R07620, EC 2.4.1.109); catalysed by dolichyl-phosphate-mannose-protein mannosyltransferase (POMT, pmt, K00728). Genes: human POMT1, POMT2; budding yeast PMT2, PMT5, PMT1, PMT7, PMT6, PMT4, PMT3.
2) (Man)1 (Ser/Thr)1 => (GlcNAc)1 (Man)1 (Ser/Thr)1. UDP-N-acetyl-D-glucosamine + G13027 <=> UDP + G13087 (R11407, EC 2.4.1.312); catalysed by protein O-mannose beta-1,4-N-acetylglucosaminyltransferase (POMGNT2, GTDC2, K18207). Genes: human POMGNT2.
3) (GlcNAc)1 (Man)1 (Ser/Thr)1 => O-mannose core M3. G13087 + UDP-N-acetyl-D-galactosamine <=> O-mannose core M3 + UDP (R12292, EC 2.4.1.313); catalysed by beta-1,3-N-acetylgalactosaminyltransferase 2 (B3GALNT2, K09654). Genes: human B3GALNT2.
4) O-mannose core M3 => Phospho-core M3. O-mannose core M3 + ATP <=> Phospho-core M3 + ADP (R12293, EC 2.7.1.183); catalysed by glycoprotein-mannosyl O6-kinase (SGK196, K17547). Genes: human POMK.
5) New starting compound: CTP + D-Ribitol 5-phosphate => CDP-ribitol. CTP + D-Ribitol 5-phosphate <=> Diphosphate + CDP-ribitol (R02921, EC 2.7.7.40); catalysed by D-ribitol-5-phosphate cytidylyltransferase (ISPD, K21031). Genes: human CRPPA.
6) CDP-ribitol + Phospho-core M3 => (GalNAc)1 (GlcNAc)1 (Man)1 (Rib-ol)1 (P)2 (Ser/Thr)1. Phospho-core M3 + CDP-ribitol <=> G13093 + CMP (R12294, EC 2.7.8.-); catalysed by fukutin (FKTN, K19872). Genes: human FKTN.
7) (GalNAc)1 (GlcNAc)1 (Man)1 (Rib-ol)1 (P)2 (Ser/Thr)1 => (GalNAc)1 (GlcNAc)1 (Man)1 (Rib-ol)2 (P)3 (Ser/Thr)1. G13093 + CDP-ribitol <=> G13094 + CMP (R12295, EC 2.7.8.-); catalysed by fukutin-related protein (FKRP, K19873). Genes: human FKRP.
8) (GalNAc)1 (GlcNAc)1 (Man)1 (Rib-ol)2 (P)3 (Ser/Thr)1 => (GalNAc)1 (GlcNAc)1 (Man)1 (Rib-ol)2 (Xyl)1 (P)3 (Ser/Thr)1. UDP-D-xylose + G13094 <=> UDP + G13095 (R12244, EC 2.4.2.61); catalysed by alpha-dystroglycan beta1,4-xylosyltransferase (TMEM5, RXYLT1, K21052). Genes: human RXYLT1.
9) (GalNAc)1 (GlcNAc)1 (Man)1 (Rib-ol)2 (Xyl)1 (P)3 (Ser/Thr)1 => (GalNAc)1 (GlcA)1 (GlcNAc)1 (Man)1 (Rib-ol)2 (Xyl)1 (P)3 (Ser/Thr)1. G13095 + UDP-D-glucuronate <=> G13096 + UDP (R12296, EC 2.4.1.-); catalysed by beta-1,4-glucuronyltransferase 1 (B4GAT1, K21032). Genes: human B4GAT1.
10) (GalNAc)1 (GlcA)1 (GlcNAc)1 (Man)1 (Rib-ol)2 (Xyl)1 (P)3 (Ser/Thr)1 => (GalNAc)1 (GlcA)1 (GlcNAc)1 (Man)1 (Rib-ol)2 (Xyl)2 (P)3 (Ser/Thr)1. G13096 + UDP-D-xylose <=> G13097 + UDP (R12297, EC 2.4.2.-); catalysed by glycosyltransferase-like protein LARGE (LARGE, K09668). Genes: human LARGE2, LARGE1.
11) (GalNAc)1 (GlcA)1 (GlcNAc)1 (Man)1 (Rib-ol)2 (Xyl)2 (P)3 (Ser/Thr)1 => (GalNAc)1 (GlcA)2 (GlcNAc)1 (Man)1 (Rib-ol)2 (Xyl)2 (P)3 (Ser/Thr)1. G13097 + UDP-D-glucuronate <=> G13098 + UDP (R12298, EC 2.4.1.-); catalysed by glycosyltransferase-like protein LARGE (LARGE, K09668). Genes: human LARGE2, LARGE1.

Required orthologs, block by block
1) dolichyl-phosphate-mannose-protein mannosyltransferase (POMT, pmt, K00728)
2) protein O-mannose beta-1,4-N-acetylglucosaminyltransferase (POMGNT2, GTDC2, K18207)
3) beta-1,3-N-acetylgalactosaminyltransferase 2 (B3GALNT2, K09654)
4) glycoprotein-mannosyl O6-kinase (SGK196, K17547)
5) D-ribitol-5-phosphate cytidylyltransferase (ISPD, K21031)
6) fukutin (FKTN, K19872)
7) fukutin-related protein (FKRP, K19873)
8) alpha-dystroglycan beta1,4-xylosyltransferase (TMEM5, RXYLT1, K21052)
9) beta-1,4-glucuronyltransferase 1 (B4GAT1, K21032)
10) glycosyltransferase-like protein LARGE (LARGE, K09668)

Logical definition
K00728 K18207 K09654 K17547 K21031 K19872 K19873 K21052 K21032 K09668

This module is O-glycan biosynthesis, mannose type (core M3).
KEGG module M00872
Class: Pathway modules > Glycan metabolism > Glycan biosynthesis

Pathways
Mannose type O-glycan biosynthesis (map00515)
Metabolic pathways (map01100)

References
Endo T. Mammalian O-mannosyl glycans: Biochemistry and glycopathology. Proc Jpn Acad Ser B Phys Biol Sci 95:39-51 (2019) doi:10.2183/pjab.95.004
